ginsenoside Rg3
Mus musculus, Comparative Toxicogenomics Database, MeSH C097367

Ginsenoside Rg3 results in increased expression of mRNA:
- Map2 (PMID 24599032)

Interactions in context:
- ginsenoside Rg3 inhibits the reaction [[Streptozocin co-treated with Dietary Fats] results in decreased phosphorylation of AKT1 protein] (PMID 39579577)
- ginsenoside Rg3 inhibits the reaction [[Streptozocin co-treated with Dietary Fats] results in increased expression of ATF4 protein] (PMID 39579577)
- ginsenoside Rg3 inhibits the reaction [[Streptozocin co-treated with Dietary Fats] results in increased expression of BAX protein] (PMID 39579577)
- ginsenoside Rg3 inhibits the reaction [[Streptozocin co-treated with Dietary Fats] results in decreased expression of BCL2 protein] (PMID 39579577)
- [Plant Extracts co-treated with Terpenes co-treated with ginsenoside Rg3] inhibits the reaction [Chlorodiphenyl (54% Chlorine) results in decreased expression of BDNF protein] (PMID 24394491)
- ginsenoside Rg3 inhibits the reaction [Cisplatin results in decreased expression of BECN1 protein] (PMID 34423507)
- ginsenoside Rg3 inhibits the reaction [Cisplatin results in increased expression of CASP1 protein] (PMID 34423507)
- ginsenoside Rg3 inhibits the reaction [[Streptozocin co-treated with Dietary Fats] results in increased cleavage of CASP12 protein] (PMID 39579577)
- ginsenoside Rg3 inhibits the reaction [[Streptozocin co-treated with Dietary Fats] results in increased cleavage of CASP3 protein] (PMID 39579577)
- ginsenoside Rg3 inhibits the reaction [[Streptozocin co-treated with Dietary Fats] results in increased cleavage of CASP9 protein] (PMID 39579577)
- ginsenoside Rg3 inhibits the reaction [[Streptozocin co-treated with Dietary Fats] results in decreased expression of CAT protein] (PMID 39579577)
- ginsenoside Rg3 inhibits the reaction [[Streptozocin co-treated with Dietary Fats] results in increased expression of CYCS protein] (PMID 39579577)
- ginsenoside Rg3 inhibits the reaction [[Streptozocin co-treated with Dietary Fats] results in increased expression of DDIT3 protein] (PMID 39579577)
- [Xiao-Ke-An results in increased abundance of ginsenoside Rg3] which results in decreased activity of DPP4 protein (PMID 32535096)
- ginsenoside Rg3 inhibits the reaction [[Streptozocin co-treated with Dietary Fats] results in increased phosphorylation of EIF2AK3 protein] (PMID 39579577)
- ginsenoside Rg3 inhibits the reaction [[Streptozocin co-treated with Dietary Fats] results in decreased expression of HMOX1 protein] (PMID 39579577)
- ginsenoside Rg3 inhibits the reaction [[Streptozocin co-treated with Dietary Fats] results in increased expression of HSPA5 protein] (PMID 39579577)
- ginsenoside Rg3 inhibits the reaction [Cisplatin results in increased expression of IL1B protein] (PMID 34423507)
- ginsenoside Rg3 inhibits the reaction [[Lipopolysaccharides co-treated with Adenosine Triphosphate] results in increased secretion of IL1B protein] (PMID 33050067)
- ginsenoside Rg3 inhibits the reaction [[Streptozocin co-treated with Dietary Fats] results in decreased expression of INS1 protein] (PMID 39579577)
- ginsenoside Rg3 inhibits the reaction [[Streptozocin co-treated with Dietary Fats] results in decreased expression of and affects the localization of NFE2L2 protein] (PMID 39579577)
- ginsenoside Rg3 inhibits the reaction [Cisplatin results in increased expression of NLRP3 protein] (PMID 34423507)
- [Plant Extracts co-treated with Terpenes co-treated with ginsenoside Rg3] inhibits the reaction [Chlorodiphenyl (54% Chlorine) results in decreased expression of NTRK2 protein modified form] (PMID 24394491)
- [staurosporine aglycone binds to and results in decreased activity of NTRK2 protein] inhibits the reaction [[Plant Extracts co-treated with Terpenes co-treated with ginsenoside Rg3] results in decreased susceptibility to Chlorodiphenyl (54% Chlorine)] (PMID 24394491)
- [staurosporine aglycone binds to and results in decreased activity of NTRK2 protein] results in decreased susceptibility to [Plant Extracts co-treated with Terpenes co-treated with ginsenoside Rg3] (PMID 24394491)
- ginsenoside Rg3 inhibits the reaction [[Streptozocin co-treated with Dietary Fats] results in decreased expression of OCLN protein] (PMID 39579577)
- ginsenoside Rg3 inhibits the reaction [Cisplatin results in increased expression of PYCARD protein] (PMID 34423507)
- ginsenoside Rg3 results in decreased expression of and results in decreased phosphorylation of RELA protein (PMID 33050067)
- [Plant Extracts co-treated with Terpenes co-treated with ginsenoside Rg3] inhibits the reaction [Chlorodiphenyl (54% Chlorine) results in decreased expression of SLC6A2 protein] (PMID 24394491)
- [Plant Extracts co-treated with Terpenes co-treated with ginsenoside Rg3] inhibits the reaction [Chlorodiphenyl (54% Chlorine) results in decreased expression of SLC6A3 protein] (PMID 24394491)
- ginsenoside Rg3 inhibits the reaction [Cisplatin results in increased expression of SQSTM1 protein] (PMID 34423507)
- ginsenoside Rg3 inhibits the reaction [[Streptozocin co-treated with Dietary Fats] results in decreased expression of TJP1 protein] (PMID 39579577)
- ginsenoside Rg3 inhibits the reaction [[Lipopolysaccharides co-treated with Adenosine Triphosphate] results in increased secretion of TNF protein] (PMID 33050067)
- ginsenoside Rg3 inhibits the reaction [Lipopolysaccharides results in increased expression of TNF mRNA] (PMID 33050067)
- ginsenoside Rg3 inhibits the reaction [[Streptozocin co-treated with Dietary Fats] results in increased expression of VEGFA protein] (PMID 39579577)

Effects on cell and tissue processes:
- ginsenoside Rg3 inhibits the reaction [[Streptozocin co-treated with Dietary Fats] results in increased apoptotic process], in Retinal Pigment Epithelium (PMID 39579577)
- [Plant Extracts co-treated with Terpenes co-treated with ginsenoside Rg3] inhibits the reaction [Chlorodiphenyl (54% Chlorine) affects brain-derived neurotrophic factor receptor signaling pathway], in Prefrontal Cortex (PMID 24394491)
- ginsenoside Rg3 inhibits the reaction [[[Streptozocin co-treated with Dietary Fats] affects cholesterol metabolic process] which results in decreased abundance of Cholesterol, HDL], in Serum (PMID 39579577)
- ginsenoside Rg3 inhibits the reaction [[[Streptozocin co-treated with Dietary Fats] affects cholesterol metabolic process] which results in increased abundance of Cholesterol], in Serum (PMID 39579577)
- ginsenoside Rg3 inhibits the reaction [[[Streptozocin co-treated with Dietary Fats] affects cholesterol metabolic process] which results in increased abundance of Cholesterol, LDL], in Serum (PMID 39579577)
- ginsenoside Rg3 inhibits the reaction [[Cisplatin affects creatinine metabolic process] which results in increased abundance of Creatinine], in Serum (PMID 34423507)
- ginsenoside Rg3 inhibits the reaction [[[Streptozocin co-treated with Dietary Fats] results in increased detection of oxidative stress] which results in increased abundance of Malondialdehyde], in Serum (PMID 39579577)
- [ginsenoside Rg3 results in decreased fat cell differentiation] which results in decreased lipid droplet formation, in 3T3-L1 Cells (PMID 32535096)
- [ginsenoside Rg3 affects glycolipid metabolic process] which results in decreased abundance of Cholesterol, in 3T3-L1 Cells (PMID 32535096)
- [ginsenoside Rg3 affects glycolipid metabolic process] which results in decreased abundance of Triglycerides, in 3T3-L1 Cells (PMID 32535096)
- ginsenoside Rg3 inhibits the reaction [Cisplatin results in increased leukocyte migration involved in inflammatory response], in Kidney Tubules (PMID 34423507)
- ginsenoside Rg3 results in decreased macrophage activation involved in immune response, in Liver, Kupffer Cells (PMID 33050067)
- [Plant Extracts co-treated with Terpenes co-treated with ginsenoside Rg3] inhibits the reaction [Chlorodiphenyl (54% Chlorine) affects neurotrophin TRK receptor signaling pathway], in Prefrontal Cortex (PMID 24394491)
- [Plant Extracts co-treated with Terpenes co-treated with ginsenoside Rg3] inhibits the reaction [Chlorodiphenyl (54% Chlorine) affects response to oxidative stress], in Prefrontal Cortex (PMID 24394491)
- [staurosporine aglycone binds to and results in decreased activity of NTRK2 protein] inhibits the reaction [[Plant Extracts co-treated with Terpenes co-treated with ginsenoside Rg3] inhibits the reaction [Chlorodiphenyl (54% Chlorine) affects response to oxidative stress]], in Prefrontal Cortex (PMID 24394491)
- ginsenoside Rg3 inhibits the reaction [[[Streptozocin co-treated with Dietary Fats] affects triglyceride metabolic process] which results in increased abundance of Triglycerides], in Serum (PMID 39579577)
